FGFC1 Selectively Inhibits Erlotinib-Resistant Non-Small Cell Lung Cancer via Elevation of ROS Mediated by the EGFR/PI3K/Akt/mTOR Pathway
FGFC1 Selectively Inhibits Erlotinib-Resistant Non-Small Cell Lung Cancer via Elevation of ROS Mediated by the EGFR/PI3K/Akt/mTOR Pathway. Shike Yan, et al. Front Pharmacol. 2021;12:764699. PMC8807551, F7

The proposed mechanism of the effect of FGFC1 on NSCLC cells.

Candidate Homo sapiens genes, from OCR of the figure and alias matching: BAX, EGFR, MTOR
Candidate Mus musculus genes, from OCR of the figure and alias matching: Bax, Egfr, Mtor, oh
